Arsb (MGI:MGI:88075)
Organism: Mus musculus
Type: Gene Ontology causal activity model

Annotated activities:
- Arsb has arylsulfatase activity [PMID 7470017]
- Arsb acts causally upstream of or within anterior head development [PMID 26234751]